Enzyme class EC 4.99.1.-: Lyases > Other lyases > Other lyases

Members:

- EC 4.99.1.1: Transferred entry: 4.98.1.1 (protoporphyrin ferrochelatase)
- EC 4.99.1.2: alkylmercury lyase. an alkylmercury + H(+) = an alkane + Hg(2+)
- EC 4.99.1.3: sirohydrochlorin cobaltochelatase. (1) Co-sirohydrochlorin + 2 H(+) = sirohydrochlorin + Co(2+). (2) Co-precorrin-2 + 3 H(+) = precorrin-2 + Co(2+)
- EC 4.99.1.4: sirohydrochlorin ferrochelatase. siroheme + 2 H(+) = sirohydrochlorin + Fe(2+)
- EC 4.99.1.5: Transferred entry: 4.8.1.2 (aliphatic aldoxime dehydratase)
- EC 4.99.1.6: Transferred entry: 4.8.1.3 (indoleacetaldoxime dehydratase)
- EC 4.99.1.7: Transferred entry: 4.8.1.4 (phenylacetaldoxime dehydratase)
- EC 4.99.1.8: heme ligase. 2 Fe(III)-heme b = beta-hematin
- EC 4.99.1.9: coproporphyrin ferrochelatase. Fe-coproporphyrin III + 2 H(+) = coproporphyrin III + Fe(2+)
- EC 4.99.1.10: magnesium dechelatase. (1) chlorophyll a + 2 H(+) = pheophytin a + Mg(2+). (2) chlorophyllide a + 2 H(+) = pheophorbide a + Mg(2+)
- EC 4.99.1.11: sirohydrochlorin nickelchelatase. Ni-sirohydrochlorin + 2 H(+) = sirohydrochlorin + Ni(2+)
- EC 4.99.1.12: pyridinium-3,5-bisthiocarboxylic acid mononucleotide nickel chelatase. Ni(II)-pyridinium-3,5-bisthiocarboxylate mononucleotide = pyridinium-3,5-bisthiocarboxylate mononucleotide + Ni(2+)
